Tmprss9: innate immunity interactions
Curated in InnateDB. Organism: Mus musculus.

Zfp322a interacts with Tmprss9 (physical association; Tmprss9 dna). chromatin immunoprecipitation array, embryonic stem cell line, PMID 24550733